YJR149W (SGD:S000003910)
GO-CAM causal activity model. Organism: Saccharomyces cerevisiae S288C.

Annotated activities:
- YJR149W has no recorded biological process [no data found: GO_REF:0000015]
- YJR149W has no recorded molecular function [no data found: GO_REF:0000015]
Other statements:
- YJR149W (located in cytoplasm) [high throughput direct assay: PMID 14562095]